st3gal2 (ZFIN:ZDB-GENE-050419-181)
GO-CAM causal activity model. Organism: Danio rerio.

Annotated activities:
- st3gal2 has beta-galactoside (CMP) alpha-2,3-sialyltransferase activity [PMID 15843597]